IMH1 (SGD:S000004300)
Organism: Saccharomyces cerevisiae S288C
Type: Gene Ontology causal activity model

Annotated activities:
- IMH1 acts in vesicle-mediated transport [mutant phenotype: PMID 9880327]
- IMH1 acts in response to endoplasmic reticulum stress [mutant phenotype: PMID 26966233]
- IMH1 acts in Golgi to plasma membrane protein transport [mutant phenotype: PMID 16926193]
- IMH1 has no recorded molecular function [no data found: GO_REF:0000015]
- IMH1 has protein homodimerization activity; occurs in trans-Golgi network; part of protein targeting to Golgi apparatus (primary input ARL1) [direct assay, mutant phenotype: PMID 22767516]
Other statements:
- IMH1 (located in Golgi apparatus) [direct assay: PMID 15077113]
- IMH1 (located in cytosol) [direct assay: PMID 9880327]